MNXR96829: Carbon monoxide dehydrogenase / acetyl-CoA synthase 2

Reaction: CO2 (MNXM13) + Ferredoxin (reduced form 4:2) (MNXM145542) = Ferredoxin (oxidized form 4:2) (MNXM145541) + CO (MNXM726637) + H2O (WATER)
Not balanced or not checked.
Compounds:
- CO2 (MNXM13; chebi:16526), CO2, charge 0, SMILES O=C=O
- Ferredoxin (reduced form 4:2) (MNXM145542; biggM:fdxr_42)
- Ferredoxin (oxidized form 4:2) (MNXM145541; biggM:fdxo_42)
- CO (MNXM726637; chebi:17245), CO, charge 0, SMILES [C-]#[O+]
- H2O (WATER; mnx:WATER), H2O, charge 0, SMILES [H]O[H]

The same reaction in each source database:
- BiGG CODH4 (Carbon monoxide dehydrogenase / acetyl-CoA synthase 2): CO2 CO2 + 2 H+ + Ferredoxin (reduced form 4:2) = H2O H2O + Carbon monoxide + Ferredoxin (oxidized form 4:2)
